Curated chemical-gene interactions, Comparative Toxicogenomics Database
Organism: Daphnia magna

The compound results in decreased expression of mRNA:
- SMPDL3A (PMID 28542405)
- VTG2 (PMID 21216345)

The compound results in increased expression of mRNA:
- NPC1B (PMID 28542405)

Effects on cell and tissue processes:
- the compound results in decreased multicellular organism reproduction (PMID 28542405)
- the compound affects phosphatidylcholine metabolic process, in Tissues (PMID 28542405)
- [the compound affects phosphatidylcholine metabolic process] which results in decreased abundance of Phosphatidylcholines, in Tissues (PMID 28542405)
- the compound affects phosphatidylethanolamine metabolic process, in Tissues (PMID 28542405)
- [the compound affects phosphatidylethanolamine metabolic process] which results in increased abundance of Phosphatidylethanolamines, in Tissues (PMID 28542405)
- the compound affects sphingomyelin metabolic process, in Tissues (PMID 28542405)
- [the compound affects sphingomyelin metabolic process] which results in increased abundance of Sphingomyelins, in Tissues (PMID 28542405)

Compound: Triclosan (MeSH D014260)
